Plpp2 (MGI:MGI:1354945)
Organism: Mus musculus
Type: Gene Ontology causal activity model

Annotated activities:
- Plpp2 has phosphatidate phosphatase activity [PMID 10662554]